Regulated entity: STAT6
Type: protein
Organism: Homo sapiens
Identifier: P42226
Protein name: Signal transducer and activator of transcription 6

Curated causal relations that act on it:
- KLF4 (Krueppel-like factor 4) up-regulates STAT6 (indirect).
  Evidence (PMID 22378047; Homo sapiens, macrophage): KLF4 cooperates with Stat6 to induce M2 genes (Arg-1, Mrc1, Fizz1, PPAR?) and inhibit M1 genes (TNFa, Cox-2, CCL5, iNOS) via sequestration of coactivators required for NF-kappaB activation.
- SND1 (Staphylococcal nuclease domain-containing protein 1) up-regulates the activity of STAT6 by binding.
  Evidence (PMID 12234934; in vitro): STAT6 interacted with p100 in vitro and in vivo. Here, we show that the TAD of STAT6 is interacting with p100. p100 was found to enhance the STAT6-mediated transcription [.].
- JAK1 (Tyrosine-protein kinase JAK1) up-regulates the activity of STAT6 by phosphorylation.
  Evidence (PMID 23124025; Homo sapiens, macrophage): IL-4-stimulated Stat6 activation is mediated by Jak1 whereas Tyk2 is required for Stat6 activation in IL-13-treated monocytes
  Evidence (PMID 9852261; Homo sapiens): Stat6 activation is mediated through jak1 and jak2 tyrosine kinases
- JAK2 (Tyrosine-protein kinase JAK2) up-regulates the activity of STAT6 by phosphorylation.
  Evidence (PMID 9852261; Homo sapiens): Stat6 activation is mediated through jak1 and jak2 tyrosine kinases.
  Evidence (PMID 18852293; Homo sapiens, macrophage): Downstream intracellular signaling from the IL-4IL-4Rc complex involves activation of the Jak1 and Jak3 kinases, phosphorylation of the Stat6 transcription factor, and activation of the insulin receptor substrate (IRS)-2 and Dok2-signaling intermediates. IL-13 initially binds to IL-13R1 with intermediate affinity, and then heterodimerizes with IL-4R. The IL-13IL-13R1IL-4R complex activates the Tyk2, Jak2, and Jak1 kinases and Stat6.
- TBK1 (Serine/threonine-protein kinase TBK1) up-regulates STAT6 by phosphorylation at Tyr641 (MGKDGRGyVPATIKM), Ser407 (PIQLQALsLPLVVIV).
  Evidence (PMID 22000020; Homo sapiens): We now show that stat6 is required for innate immune signaling in response to virus infection. Viruses or cytoplasmic nucleic acids trigger sting (also named mita/eris) to recruit stat6 to the endoplasmic reticulum, leading to stat6 phosphorylation on ser(407) by tbk1 and tyr(641), independent of jaks. Phosphorylated stat6 then dimerizes and translocates to the nucleus to induce specific target genes responsible for immune cell homing.
- PTPN6 (Tyrosine-protein phosphatase non-receptor type 6) down-regulates STAT6 (indirect).
  Evidence (PMID 9852037; Homo sapiens, macrophage): Expression of an shp-1 transgene in nih 3t3 cells markedly reduces both il-4-dependent stat6 activation and stat6-mediated transcription of il-4-responsive genes
- PTPN1 (Tyrosine-protein phosphatase non-receptor type 1) down-regulates the activity of STAT6 by dephosphorylation.
  Evidence (PMID 22156494; Homo sapiens): Phosphorylated STAT6 may also serve as a cytoplasmic substrate for PTP1B since overexpression of PTP1B leads to STAT6 dephosphorylation and the suppression of STAT6 transcriptional activity, whereas PTP1B deficiency increases IL-4-induced STAT6 signaling in B-cells.
- PTPN2 (Tyrosine-protein phosphatase non-receptor type 2) down-regulates the activity of STAT6 by dephosphorylation.
  Evidence (PMID 17210636; Homo sapiens): These results identify TCPTP as a physiological regulator of STAT6 phosphorylation and suggest that specific increases in TCPTP expression in ABC-like DLBCLs may contribute to the different biological characteristics of these tumors
- MAPK8 (Mitogen-activated protein kinase 8) down-regulates STAT6 by phosphorylation at Ser707 (IPPYQGLsPEESVNV).
  Evidence (PMID 21123173; Homo sapiens): Deactivation of stat6 through serine 707 phosphorylation by jnk.
- CBLB (E3 ubiquitin-protein ligase CBL-B) down-regulates the quantity of STAT6 by ubiquitination at Lys108 (QILQGEKkAVMEQFR), Lys398 (SFTLGPGkLPIQLQA).
  Evidence (PMID 24508458; Homo sapiens): Having shown that Cbl-b negatively regulates Stat6, we further investigated the mechanism of this regulation by determining whether Cbl-b associates with Stat6. Our data demonstrate that Stat6 is ubiquitinated at K108 and K398 by Cbl-b, and that Stat6 ubiquitination is a critical post-translational regulatory mechanism for Stat6.